Subunit: EMC2
Organism: Homo sapiens

Complexes listed under this subunit:
- EMC2, EMC9 [PDB, hu.MAP; PDB:6y4l]
- EMC8, EMC2, EMC10, MMGT1, EMC1, EMC6, EMC7, EMC3 [PDB; PDB:6ww7]
- EMC8, EMC2, EMC4, EMC10, MMGT1, EMC1, EMC6, EMC3 [PDB; PDB:7adp]
- HT_DM_Cluster100: EMC8, EMC2, EMC4, EMC1, EMC3, EMC9 [Compleat; PMID 22036573]
- EMC8, EMC2, EMC4, NOMO2, EMC10, MMGT1, EMC1, NCLN, EMC6, TMEM147, EMC7, EMC3 [PDB; PDB:9c7v]
- Endoplasmic reticulum membrane complex, EMC9 variant: EMC2, EMC4, EMC10, MMGT1, EMC1, EMC6, EMC7, EMC3, EMC9 [ComplexPortal, PDB; PMID 29242231, 14755292, 32459176, 32439656; PDB:6z3w, PDB:6Y4L]
- Endoplasmic reticulum membrane complex, EMC8 variant: EMC8, EMC2, EMC4, EMC10, MMGT1, EMC1, EMC6, EMC7, EMC3 [ComplexPortal, PDB, hu.MAP, hu.MAP2; PMID 29242231, 14755292, 32459176, 32439656; PDB:7ado, PDB:8S9S, PDB:8J0N, PDB:8s9s, PDB:6WW7, PDB:8j0n]